Target: SHISA3
Organism: Homo sapiens
Identifier: A0PJX4
Protein name: Protein shisa-3 homolog

Regulation collected from pathway and interaction resources:
- TBX2 (T-box transcription factor TBX2) represses transcription of SHISA3 [GOA; PMID 27720610]

Intercellular roles and location: intracellular, transmembrane, transmembrane predicted